MNXR132954: long-chain-aldehyde dehydrogenase

Reaction: NADH (MNXM10) + 2-butenoic acid (MNXM1107966) + H(+) (MNXM1) = (2E)-but-2-enal (MNXM1364431) + NAD(+) (MNXM8) + H2O (WATER)
Mass and charge balanced.
Compounds:
- NADH (MNXM10; chebi:57945), C21H27N7O14P2, charge -2, SMILES NC(=O)C1=CN([C@@H]2O[C@H](COP(=O)([O-])OP(=O)([O-])OC[C@H]3O[C@@H](N4C=NC5=C4N=CN=C5N)[C@H](O)[C@@H]3O)[C@@H](O)[C@H]2O)C=CC1
- 2-butenoic acid (MNXM1107966; chebi:17217), C4H6O2, charge 0, SMILES CC=CC(=O)O
- H(+) (MNXM1; mnx:PROTON), H, charge 1, SMILES [H+]
- (2E)-but-2-enal (MNXM1364431; chebi:41607), C4H6O, charge 0, SMILES C/C=C/C=O
- NAD(+) (MNXM8; chebi:57540), C21H26N7O14P2, charge -1, SMILES NC(=O)C1=CC=C[N+]([C@@H]2O[C@H](COP(=O)([O-])OP(=O)([O-])OC[C@H]3O[C@@H](N4C=NC5=C4N=CN=C5N)[C@H](O)[C@@H]3O)[C@@H](O)[C@H]2O)=C1
- H2O (WATER; mnx:WATER), H2O, charge 0, SMILES [H]O[H]
EC numbers: 1.2.1.48 (long-chain-aldehyde dehydrogenase)

The same reaction in each source database:
- SABIO-RK 6795: NAD+ + H2O + Crotonaldehyde = NADH + H+ + 2-Butenoate
